Functional roles, each with the reactions it catalyses.

Cobalt-precorrin-2 C20-methyltransferase (EC 2.1.1.130)
  S-Adenosyl-L-methionine + Precorrin 2 <=> S-Adenosyl-homocysteine + H+ + Precorrin 3A (rxn02775)
  S-Adenosyl-L-methionine + H+ + Cobalt-precorrin 2 <=> S-Adenosyl-homocysteine + Cobalt-precorrin 3 (rxn04046)
Nicotinate-nucleotide--dimethylbenzimidazole phosphoribosyltransferase (EC 2.4.2.21)
  Nicotinate ribonucleotide + Dimethylbenzimidazole <=> H+ + Niacin + alpha-Ribazole 5'-phosphate (rxn02897)
Alpha-ribazole-5'-phosphate phosphatase (EC 3.1.3.73)
  H2O + alpha-Ribazole 5'-phosphate => Phosphate + alpha-Ribazole (rxn03150)
Cobalamin synthase
  alpha-Ribazole + Adenosylcobinamide-GDP <=> 2 H+ + GMP + Calomide (rxn03538)
Cobalt-precorrin-6x reductase (EC 1.3.1.54)
  NADP + Precorrin 6B <=> NADPH + H+ + Precorrin 6A (rxn03492)
  NADPH + 2 H+ + Cobalt-precorrin 6 <=> NADP + Cobalt-precorrin 6B (rxn04050)
Cobalt-precorrin-8x methylmutase (EC 5.4.1.2)
  2 H+ + Precorrin 8 <=> Hydrogenobyrinate (rxn03512)
  H+ + Cobalt-precorrin 8 <=> Cobyrinate (rxn04052)
Cobyrinic acid A,C-diamide synthase
  2 H2O + 2 ATP + 2 L-Glutamine + Cobyrinate <=> 2 ADP + 2 Phosphate + 2 L-Glutamate + 2 H+ + Cob(II)yrinate diamide (rxn06979)
  H2O + 2 ATP + 2 L-Glutamine + Hydrogenobyrinate <=> 2 ADP + PPi + 2 L-Glutamate + H+ + Hydrogenobyrinate diamide (rxn11544)
Cobalt-precorrin-3b C17-methyltransferase
  S-Adenosyl-L-methionine + Precorrin 3B <=> S-Adenosyl-homocysteine + 2 H+ + Precorrin 4 (rxn03513)
  S-Adenosyl-homocysteine + H+ + Cobalt-precorrin 4 => S-Adenosyl-L-methionine + Cobalt-precorrin 3 (rxn04047)
Cobalt-precorrin-4 C11-methyltransferase (EC 2.1.1.133)
  S-Adenosyl-L-methionine + Precorrin 4 <=> S-Adenosyl-homocysteine + H+ + Precorrin 5 (rxn03514)
  S-Adenosyl-L-methionine + H+ + Cobalt-precorrin 4 <=> S-Adenosyl-homocysteine + Cobalt-precorrin 5 (rxn04048)
Cob(I)alamin adenosyltransferase (EC 2.5.1.17)
  ATP + 2 H+ + Cob(I)yrinate diamide <=> Triphosphate + Adenosyl cobyrinate diamide (rxn03535)
  ATP + H+ + Cobinamide => Triphosphate + Adenosyl cobinamide (rxn05029)
Cobyric acid synthase
  4 H2O + 4 ATP + 4 L-Glutamine + Adenosyl cobyrinate diamide => 4 ADP + 4 Phosphate + 4 L-Glutamate + 6 H+ + Adenosylcobyric acid (rxn03540)
Adenosylcobinamide-phosphate synthase
  ATP + (R)-1-Aminopropan-2-yl phosphate + Adenosylcobyric acid <=> ADP + Phosphate + H+ + Adenosyl cobinamide phosphate (rxn04384)
  ATP + 1-Aminopropan-2-ol + Adenosylcobyric acid <=> ADP + Phosphate + H+ + Adenosyl cobinamide (rxn05054)
Adenosylcobinamide-phosphate guanylyltransferase (EC 2.7.7.62)
  ATP + Adenosyl cobinamide <=> ADP + H+ + Adenosyl cobinamide phosphate (rxn03536)
  GTP + H+ + Adenosyl cobinamide phosphate <=> PPi + Adenosylcobinamide-GDP (rxn03537)
  GTP + Adenosyl cobinamide <=> GDP + H+ + Adenosyl cobinamide phosphate (rxn04413)
Sirohydrochlorin cobaltochelatase CbiK (EC 4.99.1.3)
  Co2+ + Sirohydrochlorin <=> 2 H+ + Cobalt-precorrin 2 (rxn04045)
Cobalamin biosynthesis protein CbiG
  H2O + Cobalt-precorrin 5 <=> Acetaldehyde + Cobalt-precorrin 5B (rxn07586)
Cobalt-precorrin-6 synthase, anaerobic
  S-Adenosyl-L-methionine + Cobalt-precorrin 5B <=> S-Adenosyl-homocysteine + 2 H+ + Cobalt-precorrin 6 (rxn07587)
L-threonine 3-O-phosphate decarboxylase (EC 4.1.1.81)
  H+ + L-Threonine phosphate => CO2 + (R)-1-Aminopropan-2-yl phosphate (rxn04385)

Name of this SEED subsystem: Cobalamin synthesis
Class: Cofactors, Vitamins, Prosthetic Groups, Pigments > Tetrapyrroles